# taurine
Type: small molecule
Organism: Homo sapiens
Identifier: CHEBI:15891

Targets:
- taurine (small molecule) up-regulates the activity of GLRA1 by chemical activation. PMID 9009272
- taurine (small molecule) up-regulates the activity of GlyR (protein family) by chemical activation. PMID 9009272